A human signalling or metabolic network element (an asterisk marks a variant)

Definition
PQ -> ROS -| TRX1 -| ASK1 -> JNK

Steps
(1) PQ (Paraquat) leads to ROS (Reactive oxygen species).
(2) ROS inhibits TRX1 (TXN).
(3) TRX1 inhibits ASK1 (MAP3K5).
(4) ASK1 activates JNK (MAPK8, MAPK9, MAPK10).

Perturbants
* C14701 (PQ)  Paraquat

Metabolites
* Reactive oxygen species (C22381)

Genes
* TXN; thioredoxin (GeneID 7295)
* MAP3K5; mitogen-activated protein kinase kinase kinase 5 (GeneID 4217)
* MAPK8; mitogen-activated protein kinase 8 (GeneID 5599)
* MAPK9; mitogen-activated protein kinase 9 (GeneID 5601)
* MAPK10; mitogen-activated protein kinase 10 (GeneID 5602)

Name of this network: Paraquat to FAS-JNK signaling pathway
KEGG network element N01417, Homo sapiens
Type: Env factor

Network maps
* Parkinson disease (nt06463)

Pathways
* Parkinson disease (hsa05012)

Diseases
* Parkinson disease (H00057)

References
* Niso-Santano M et al. Activation of apoptosis signal-regulating kinase 1 is a key factor in paraquat-induced cell death: modulation by the Nrf2/Trx axis. Free Radic Biol Med 48:1370-81 (2010) doi:10.1016/j.freeradbiomed.2010.02.024
* Chin-Chan M et al. Environmental pollutants as risk factors for neurodegenerative disorders: Alzheimer and Parkinson diseases. Front Cell Neurosci 9:124 (2015) doi:10.3389/fncel.2015.00124
* Dinis-Oliveira RJ et al. Paraquat exposure as an etiological factor of Parkinson's disease. Neurotoxicology 27:1110-22 (2006) doi:10.1016/j.neuro.2006.05.012
